LPS lipid A biosynthesis in Nitrosomonas eutropha (strain DSM 101675 / C91 / Nm57)

Class: Bacterial outer membrane biogenesis

Member: Bifunctional protein GlmU, gene glmU (Neut_0279), UniProt Q0AJA8, EC 2.7.7.23, 2.3.1.157
  alpha-D-glucosamine 1-phosphate + acetyl-CoA = N-acetyl-alpha-D-glucosamine 1-phosphate + CoA + H(+) [RHEA:13725]
  N-acetyl-alpha-D-glucosamine 1-phosphate + UTP + H(+) = UDP-N-acetyl-alpha-D-glucosamine + diphosphate [RHEA:13509]
  Cofactors: Mg(2+)
  Location: Cytoplasm
  Function: Catalyzes the last two sequential reactions in the de novo biosynthetic pathway for UDP-N-acetylglucosamine (UDP-GlcNAc). The C-terminal domain catalyzes the transfer of acetyl group from acetyl coenzyme A to glucosamine-1-phosphate (GlcN-1-P) to produce N-acetylglucosamine-1-phosphate (GlcNAc-1-P), which is converted into UDP-GlcNAc by the transfer of uridine 5-monophosphate (from uridine 5-triphosphate), a reaction catalyzed by the N-terminal domain.
  Evidence for the pathway: by sequence model
